Curated chemical-gene interactions, Comparative Toxicogenomics Database
Organism: Homo sapiens

The compound affects the activity of protein:
- AKR1D1 (PMID 39988211)

The compound results in decreased expression of:
- ICAM1 (PMID 11291777)

The compound results in decreased activity of protein:
- KCNH2 (PMID 11082114)

Compound: mizolastine (MeSH C076170)
